perfluorooctane sulfonic acid
Oncorhynchus mykiss, Comparative Toxicogenomics Database, MeSH C076994

Perfluorooctane sulfonic acid results in increased expression of mRNA:
- CBR1, CHUK, CYP2K5, ESR1, ESR2, GK, HPRT1, NFKB1, SDHA, ST2S2, UBB, UPP1, VTG1, ZRP (PMID 21984479)

Perfluorooctane sulfonic acid results in decreased expression of mRNA:
- CD59 (PMID 21984479)

Perfluorooctane sulfonic acid binds to protein:
- ER (PMID 21163906)
